Ligand: 3-APPA
Type: synthetic organic

Targets:
- GABAB1 [Gabbr1] (agonist; pIC50 5.6; rat; PMID 9069281)
- GABAB receptor [Gabbr1|Gabbr2|Kctd8|Kctd12|Kctd16] (agonist; pIC50 9.7; rat)
- GABAB receptor [GABBR1|GABBR2|KCTD8|KCTD12|KCTD16] (agonist, full agonist; pKi 5.2-7.2; human; PMID 12663046)